fasudil
Rattus norvegicus, Comparative Toxicogenomics Database, MeSH C049347

Fasudil results in increased expression of protein:
- Arg1, Il10 (PMID 30462329)
- Bcl2 (PMID 17761835)

Fasudil results in decreased activity of protein:
- Rock2 (PMID 10998351)

Interactions in context:
- fasudil results in increased phosphorylation of and results in increased activity of AKT1 protein (PMID 17761835)
- fasudil inhibits the reaction [Paraquat results in increased expression of BAX mRNA] (PMID 30088170)
- fasudil inhibits the reaction [Streptozocin results in increased expression of BAX protein] (PMID 22429817)
- fasudil inhibits the reaction [Paraquat results in decreased expression of BCL2 mRNA] (PMID 30088170)
- fasudil inhibits the reaction [Streptozocin results in decreased expression of BCL2 protein] (PMID 22429817)
- fasudil inhibits the reaction [Carbon Tetrachloride results in increased activity of CASP3 protein] (PMID 17761835)
- fasudil inhibits the reaction [Paraquat results in increased expression of CASP3 mRNA] (PMID 30088170)
- fasudil affects the reaction [Daunorubicin affects the expression of CDKN1B mRNA] (PMID 20037814)
- fasudil inhibits the reaction [Streptozocin results in increased phosphorylation of CFL1 protein] (PMID 22062134)
- fasudil inhibits the reaction [Streptozocin results in increased expression of FN1 protein] (PMID 23376009)
- [fasudil co-treated with Methylmercury Compounds] results in increased expression of and results in increased phosphorylation of GAP43 protein (PMID 30462329)
- fasudil inhibits the reaction [Streptozocin results in increased expression of ICAM1 protein] (PMID 23376009)
- fasudil inhibits the reaction [Aldosterone results in increased expression of IL18 mRNA] (PMID 18660453)
- fasudil inhibits the reaction [Methylmercury Compounds results in increased expression of IL1B protein] (PMID 30462329)
- fasudil inhibits the reaction [Paraquat results in increased expression of IL1B protein] (PMID 30088170)
- fasudil inhibits the reaction [Methylmercury Compounds results in increased expression of IL6 protein] (PMID 30462329)
- fasudil inhibits the reaction [Paraquat results in increased expression of IL6 protein] (PMID 30088170)
- fasudil inhibits the reaction [Streptozocin results in increased phosphorylation of LIMK2 protein] (PMID 22062134)
- fasudil inhibits the reaction [methylmercuric chloride results in decreased expression of MAPT protein] (PMID 20869980)
- fasudil inhibits the reaction [Norepinephrine results in increased phosphorylation of MYL1 protein] (PMID 37963515)
- fasudil inhibits the reaction [Streptozocin results in decreased expression of NFKBIA protein] (PMID 23376009)
- fasudil inhibits the reaction [Methylmercury Compounds results in increased expression of NOS2 protein] (PMID 30462329)
- fasudil inhibits the reaction [Puromycin Aminonucleoside results in decreased expression of NPHS1 protein] (PMID 16452496)
- fasudil inhibits the reaction [Norepinephrine results in increased phosphorylation of PPP1R12A protein] (PMID 37963515)
- fasudil inhibits the reaction [Paraquat results in increased phosphorylation of PPP1R12A protein] (PMID 30088170)
- fasudil inhibits the reaction [Streptozocin results in increased expression of PPP1R12A protein modified form] (PMID 22429817)
- fasudil inhibits the reaction [Methylmercury Compounds results in increased phosphorylation of RELA protein] (PMID 30462329)
- fasudil inhibits the reaction [Streptozocin results in increased expression of and affects the localization of RELA protein] (PMID 23376009)
- fasudil inhibits the reaction [Paraquat results in increased expression of RHO protein] (PMID 30088170)
- fasudil affects the reaction [Daunorubicin affects the expression of ROCK1 mRNA] (PMID 20037814)
- fasudil inhibits the reaction [Paraquat results in increased expression of ROCK1 protein] (PMID 30088170)
- fasudil inhibits the reaction [Streptozocin results in increased activity of ROCK1 protein] (PMID 23376009)
- fasudil inhibits the reaction [Streptozocin results in increased expression of ROCK1 mRNA] (PMID 22429817)
- fasudil inhibits the reaction [propionic acid results in increased expression of SNCA mRNA] (PMID 32481507)
- fasudil inhibits the reaction [Rotenone results in decreased expression of SYP mRNA] (PMID 32481507)
- fasudil inhibits the reaction [Streptozocin results in decreased expression of SYP mRNA] (PMID 22062134)
- fasudil inhibits the reaction [Streptozocin results in decreased expression of SYP protein] (PMID 22062134)
- fasudil inhibits the reaction [Streptozocin results in increased expression of TGFB1 protein] (PMID 23376009)
- [[propionic acid co-treated with fasudil] affects the susceptibility to Rotenone] which results in increased expression of TH mRNA (PMID 32481507)
- fasudil inhibits the reaction [Paraquat results in decreased expression of TJP1 protein] (PMID 30088170)
- fasudil inhibits the reaction [Methylmercury Compounds results in increased expression of TNF protein] (PMID 30462329)
- fasudil inhibits the reaction [Paraquat results in increased expression of TNF protein] (PMID 30088170)

Effects on cell and tissue processes:
- fasudil inhibits the reaction [methylmercuric chloride results in decreased axonogenesis], in Cerebral Cortex, Neurons, Cells, Cultured (PMID 20869980)
- fasudil inhibits the reaction [methylmercuric chloride results in decreased axonogenesis], in Ganglia, Spinal, Neurons (PMID 20869980)
- fasudil inhibits the reaction [Methylmercury Compounds results in decreased axonogenesis], in Spinal Nerve Roots (PMID 30462329)
- fasudil inhibits the reaction [[Paraquat results in increased cellular response to DNA damage stimulus] which results in increased abundance of 8-Hydroxy-2'-Deoxyguanosine], in Lung (PMID 30088170)
- fasudil inhibits the reaction [Paraquat results in increased leukocyte migration involved in inflammatory response], in Lung (PMID 30088170)
- fasudil inhibits the reaction [[Paraquat affects lipid catabolic process] which results in increased abundance of Malondialdehyde], in Lung (PMID 30088170)
- [fasudil results in decreased susceptibility to Rotenone] which results in increased negative regulation of neuron death, in Mesencephalon, Dopaminergic Neurons, Cells, Cultured (PMID 32481507)
- fasudil results in increased negative regulation of Rho-dependent protein serine/threonine kinase activity (PMID 20869980)
- [fasudil results in decreased susceptibility to Rotenone] which results in increased neuron projection extension, in Mesencephalon, Dopaminergic Neurons, Cells, Cultured (PMID 32481507)
- fasudil inhibits the reaction [Methylmercury Compounds results in increased positive regulation of cytokine production involved in inflammatory response], in Spinal Nerve Roots, Microglia (PMID 30462329)
- fasudil inhibits the reaction [methylmercuric chloride results in increased positive regulation of neuron apoptotic process], in Cerebral Cortex, Neurons, Cells, Cultured (PMID 20869980)
- fasudil inhibits the reaction [Methylmercury Compounds results in increased Rho-dependent protein serine/threonine kinase activity], in Spinal Nerve Roots (PMID 30462329)
- fasudil inhibits the reaction [Paraquat results in decreased superoxide dismutase activity], in Lung (PMID 30088170)
- fasudil inhibits the reaction [Streptozocin results in decreased synapse organization], in CA1 Region, Hippocampal (PMID 22062134)
- fasudil inhibits the reaction [Norepinephrine results in increased vasoconstriction], in Aorta (PMID 37963515)
- fasudil inhibits the reaction [5,7-dihydroxy-6-methoxy-2-phenylchromen-4-one inhibits the reaction [Lipopolysaccharides results in increased vasodilation]], in Mesenteric Arteries (PMID 26694894)
